RHEA:30571: enterobactin synthase

Enzyme classification: EC 6.3.2.14, enterobactin synthase
Equation: 3 2,3-dihydroxybenzoate + 3 L-serine + 6 ATP = enterobactin + 6 AMP + 6 diphosphate + 4 H(+)
Left side:
- 3 x 2,3-dihydroxybenzoate: CHEBI:36654; formula C7H5O4, charge -1; SMILES O=C([O-])c1cccc(O)c1O
- 3 x L-serine [L-serine zwitterion]: CHEBI:33384; formula C3H7NO3, charge 0; SMILES [NH3+][C@@H](CO)C(=O)[O-]
- 6 x ATP [ATP(4−)]: CHEBI:30616; formula C10H12N5O13P3, charge -4; SMILES Nc1ncnc2c1ncn2[C@@H]1O[C@H](COP(=O)([O-])OP(=O)([O-])OP(=O)([O-])[O-])[C@@H](O)[C@H]1O
Right side:
- enterobactin [enterobactin(1−)]: CHEBI:77805; formula C30H26N3O15, charge -1; SMILES O=C(N[C@H]1COC(=O)[C@@H](NC(=O)c2cccc(O)c2O)COC(=O)[C@@H](NC(=O)c2cccc(O)c2O)COC1=O)c1cccc(O)c1[O-]
- 6 x AMP [adenosine 5'-monophosphate(2−)]: CHEBI:456215; formula C10H12N5O7P, charge -2; SMILES Nc1ncnc2c1ncn2[C@@H]1O[C@H](COP(=O)([O-])[O-])[C@@H](O)[C@H]1O
- 6 x diphosphate [diphosphate(3−)]: CHEBI:33019; formula HO7P2, charge -3; SMILES O=P([O-])([O-])OP(=O)([O-])O
- 4 x H(+) [hydron]: CHEBI:15378; formula H, charge 1; SMILES [H+]
Reaction SMILES (left to right): O=C([O-])C1=CC=CC(O)=C1O.O=C([O-])C1=CC=CC(O)=C1O.O=C([O-])C1=CC=CC(O)=C1O.[NH3+][C@@H](CO)C(=O)[O-].[NH3+][C@@H](CO)C(=O)[O-].[NH3+][C@@H](CO)C(=O)[O-].NC1=NC=NC2=C1N=CN2[C@@H]1O[C@H](COP(=O)([O-])OP(=O)([O-])OP(=O)([O-])[O-])[C@@H](O)[C@H]1O.NC1=NC=NC2=C1N=CN2[C@@H]1O[C@H](COP(=O)([O-])OP(=O)([O-])OP(=O)([O-])[O-])[C@@H](O)[C@H]1O.NC1=NC=NC2=C1N=CN2[C@@H]1O[C@H](COP(=O)([O-])OP(=O)([O-])OP(=O)([O-])[O-])[C@@H](O)[C@H]1O.NC1=NC=NC2=C1N=CN2[C@@H]1O[C@H](COP(=O)([O-])OP(=O)([O-])OP(=O)([O-])[O-])[C@@H](O)[C@H]1O.NC1=NC=NC2=C1N=CN2[C@@H]1O[C@H](COP(=O)([O-])OP(=O)([O-])OP(=O)([O-])[O-])[C@@H](O)[C@H]1O.NC1=NC=NC2=C1N=CN2[C@@H]1O[C@H](COP(=O)([O-])OP(=O)([O-])OP(=O)([O-])[O-])[C@@H](O)[C@H]1O>>O=C(N[C@H]1COC(=O)[C@@H](NC(=O)C2=CC=CC(O)=C2O)COC(=O)[C@@H](NC(=O)C2=C(O)C(O)=CC=C2)COC1=O)C1=CC=CC(O)=C1[O-].NC1=NC=NC2=C1N=CN2[C@@H]1O[C@H](COP(=O)([O-])[O-])[C@@H](O)[C@H]1O.NC1=NC=NC2=C1N=CN2[C@@H]1O[C@H](COP(=O)([O-])[O-])[C@@H](O)[C@H]1O.NC1=NC=NC2=C1N=CN2[C@@H]1O[C@H](COP(=O)([O-])[O-])[C@@H](O)[C@H]1O.NC1=NC=NC2=C1N=CN2[C@@H]1O[C@H](COP(=O)([O-])[O-])[C@@H](O)[C@H]1O.NC1=NC=NC2=C1N=CN2[C@@H]1O[C@H](COP(=O)([O-])[O-])[C@@H](O)[C@H]1O.NC1=NC=NC2=C1N=CN2[C@@H]1O[C@H](COP(=O)([O-])[O-])[C@@H](O)[C@H]1O.O=P([O-])([O-])OP(=O)([O-])O.O=P([O-])([O-])OP(=O)([O-])O.O=P([O-])([O-])OP(=O)([O-])O.O=P([O-])([O-])OP(=O)([O-])O.O=P([O-])([O-])OP(=O)([O-])O.O=P([O-])([O-])OP(=O)([O-])O.[H+].[H+].[H+].[H+]
Status: approved, chemically balanced.
Gene Ontology function: GO:0047527 2,3-dihydroxybenzoate-serine ligase activity
Cross-references: EcoCyc ENTMULTI-RXN; MetaCyc ENTMULTI-RXN; KEGG R07644

Enzymes curated in Swiss-Prot (8 proteins, 3 organisms):
- Escherichia coli (strain K12): entB, Enterobactin synthase component B (P0ADI4; experimental; PMID:16632253, PMID:2139796, PMID:9214294, PMID:9485415); entE, Enterobactin synthase component E (P10378; experimental; PMID:10688898, PMID:16567620, PMID:19852513, PMID:20359185, PMID:20845982, PMID:2531000, PMID:9214294); entF, Enterobactin synthase component F (P11454; experimental; PMID:216414, PMID:9485415)
- Escherichia coli O157:H7: entB, Enterobactin synthase component B (P0ADI5; by similarity); entE, Enterobactin synthase component E (Q8XBV3; by similarity); entF, Enterobactin synthase component F (Q8XBV9; by similarity)
- Shigella flexneri: entB, Enterobactin synthase component B (P0ADI6; by similarity); entF, Enterobactin synthase component F (P29698; by similarity)

Literature: PMID:2139796, PMID:2531000, PMID:9214294, PMID:20845982, PMID:19852513, PMID:16632253, PMID:20359185, PMID:10688898, PMID:10375542, PMID:9485415, PMID:1338974, PMID:16567620
